iKS1317 (BioModels BIOMD0000001087): Taurine and hypotaurine metabolism
Organism: an unnamed organism
5 reactions and 6 genes.
The model assigns no subsystems; reactions are grouped by the KEGG pathway of their KEGG reaction, so a group may be only a fragment of its pathway.

1. L-alanine dehydrogenase, EC 1.4.1.1
   L-Alanine + H2O + NAD+ → H+ + NADH + Ammonium + Pyruvate  (cytoplasm)
   Genes: SCI51.13c [SCO1773]

2. glutamate dehydrogenase (NAD, irreversible), EC 1.4.1.2
   L-Glutamate + H2O + NAD+ → 2-Oxoglutarate + H+ + NADH + Ammonium  (cytoplasm)
   Genes: SCO2999

3. Taurine dioxygenase, EC 1.14.11.17
   2-Oxoglutarate + O2 + Taurine → Aminoacetaldehyde + CO2 + H+ + Sulfite + Succinate  (cytoplasm)
   Genes: SCBAC17A6.40c [SCO7507] or SC9H11.11 [SCO7357]

4. acetate kinase, EC 2.7.2.1
   Acetate + ATP ⇌ Acetyl phosphate + ADP  (cytoplasm)
   Genes: SCO5424

5. phosphotransacetylase, EC 2.3.1.8
   Acetyl-CoA + Phosphate ⇌ Acetyl phosphate + CoA  (cytoplasm)
   Genes: SCO5425

Genes: SCI51.13c, SCBAC17A6.40c, SC9H11.11, SCO2999, SCO5424, SCO5425